EPS8 (epidermal growth factor receptor pathway substrate 8)
Signalling relations curated in SPIKE. Organism: Homo sapiens.

- Member of: Eps8-Abi1-Sos1 (complex)
- Upstream: EGFR activates (+) EPS8 by phosphorylation [Fazioli 1993, PMID 8404850]
- Interacts with: SRC (IP) [PMID 16189514]; HOOK2 (IP) [PMID 16189514]; C1QBP (IP) [PMID 16713569]; SHC1 (IP) [PMID 7791787, 16189514]; DVL1 [PMID 10581192, 16225669]; MYO15A (IP) [PMID 16169070]; TEX28 (IP) [PMID 16189514]; EPS8 (Y2H) [PMID 16189514]; EPS8 (Y2H) [PMID 16189514]; ITGB7 [PMID 12606711]; ITGB5 [PMID 12606711]; ITGB1 [PMID 12606711]; ITGB2 [PMID 12606711]; ITGB3 [PMID 12606711]; CLASRP (IP) [PMID 16713569]; CFTR (Y2H) [PMID 17145710]; CASK (IP) [PMID 16688213]; EGFR [PMID 7532293]; ABI1 [PMID 9010225]; USP6NL [PMID 8700527]; BLOC1S6 (IP) [PMID 16189514]; DNALI1 (IP) [PMID 16169070]; AIMP2 (Y2H) [PMID 16189514]; CCDC85B (Y2H) [PMID 16189514]; BAIAP2 (IP) [PMID 16189514, 16713569]
- Interacts with: MRPL20 (IP) [PMID 16169070]; PCM1 (IP) [PMID 16189514]